MNXR178012: TEICHOICSYN8-RXN.c

Reaction: [(2-Glc)-Gro-P]n-Gro-P-ManNAc-GlcNAc-PP-undecaprenol + a peptidoglycan = di-trans,octa-cis-undecaprenyl phosphate + Teichoic-peptidoglycan
Not balanced or not checked.
Compounds:
- [(2-Glc)-Gro-P]n-Gro-P-ManNAc-GlcNAc-PP-undecaprenol (MNXM12982; metacycM:Teichoic-P-Gro-Glc), C83H137N2O32P4*, charge -4, SMILES [*]OC[C@H](COP(=O)([O-])OC[C@@H](O)COP(=O)([O-])O[C@H]1[C@H](O)[C@H](NC(C)=O)[C@H](O[C@H]2[C@H](O)[C@@H](NC(C)=O)[C@@H](OP(=O)([O-])OP(=O)([O-])OC/C=C(/C)CC/C=C(/C)CC/C=C(/C)CC/C=C(/C)CC/C=C(/C)CC/C=C(/C)CC/C=C(/C)CC/C=C(/C)CC/C=C(\C)CC/C=C(\C)CCC=C(C)C)O[C@@H]2CO)O[C@@H]1CO)O[C@H]1O[C@H](CO)[C@@H](O)[C@H](O)[C@H]1O
- a peptidoglycan (MNXM732317; metacycM:Peptidoglycans), C78H124N16O39*4, charge -2, SMILES [*]O[C@@H]1O[C@H](CO)[C@@H](O[C@@H]2O[C@H](CO)[C@@H](O[C@@H]3O[C@H](CO)[C@@H](O[C@@H]4O[C@H](CO)[C@@H](O[*])[C@H](O)[C@H]4NC(C)=O)[C@H](O[C@H](C)C(=O)N[C@@H](C)C(=O)N[C@H](CCC(=O)N[C@@H](CCCC([*])[NH3+])C(=O)N[C@H](C)C(=O)N[C@H](C)C(=O)[O-])C(=O)[O-])[C@H]3NC(C)=O)[C@H](O)[C@H]2NC(C)=O)[C@H](O[C@H](C)C(=O)N[C@@H](C)C(=O)N[C@H](CCC(=O)N[C@@H](CCCC([*])[NH3+])C(=O)N[C@H](C)C(=O)N[C@H](C)C(=O)[O-])C(=O)[O-])[C@H]1NC(C)=O
- di-trans,octa-cis-undecaprenyl phosphate (MNXM1372532; chebi:60392), C55H89O4P, charge -2, SMILES CC(C)=CCC/C(C)=C/CC/C(C)=C/CC/C(C)=C\CC/C(C)=C\CC/C(C)=C\CC/C(C)=C\CC/C(C)=C\CC/C(C)=C\CC/C(C)=C\CC/C(C)=C\COP(=O)([O-])[O-]
- Teichoic-peptidoglycan (MNXM683442; seedM:cpd28248)
EC numbers: 2.7.8.-

The same reaction in each source database:
- ModelSEED rxn27285 (TEICHOICSYN8-RXN.c): Peptidoglycans + Teichoic-P-Gro-Glc = di-trans,poly-cis-Undecaprenyl phosphate + Teichoic-peptidoglycan
